Organism: Pseudomonas aeruginosa PAO1
Location: Cytoplasmic
General function: heme oxidation, oxidation-reduction process
Specific function: heme oxygenase (decyclizing) activity

Protein: BpHO (bpHO, PA4116)